Organism: Mycobacterium bovis (strain ATCC BAA-935 / AF2122/97)

Member: Phosphoenolpyruvate transferase, gene fbiA (BQ2027_MB3289), UniProt Q7TWV4, EC 2.7.8.28
  enolpyruvoyl-2-diphospho-5'-guanosine + 7,8-didemethyl-8-hydroxy-5-deazariboflavin = dehydro coenzyme F420-0 + GMP + H(+) [RHEA:27510]
  Cofactors: Mg(2+)
  Evidence for the pathway: curator inference (PMID:11717263)
Member: Bifunctional F420 biosynthesis protein FbiB, gene fbiB (BQ2027_MB3290), UniProt Q7TWV3, EC 6.3.2.31, 6.3.2.34, 1.3.8.17
  oxidized coenzyme F420-0 + GTP + L-glutamate = oxidized coenzyme F420-1 + GDP + phosphate + H(+) [RHEA:30555]
  oxidized coenzyme F420-1 + GTP + L-glutamate = oxidized coenzyme F420-2 + GDP + phosphate + H(+) [RHEA:30523]
  oxidized coenzyme F420-(gamma-L-Glu)(n) + GTP + L-glutamate = oxidized coenzyme F420-(gamma-L-Glu)(n+1) + GDP + phosphate + H(+) [RHEA:51236]
  oxidized coenzyme F420-0 + FMN + H(+) = dehydro coenzyme F420-0 + FMNH2 [RHEA:60360]
  Cofactors: Mg(2+), Mn(2+), K(+)
  Function: Bifunctional enzyme that catalyzes the GTP-dependent successive addition of multiple gamma-linked L-glutamates to the L-lactyl phosphodiester of 7,8-didemethyl-8-hydroxy-5-deazariboflavin (F420-0) to form polyglutamated F420 derivatives, and the FMNH2-dependent reduction of dehydro-F420-0 to form F420-0.
  Evidence for the pathway: experimental (PMID:11717263)
Member: Phosphoenolpyruvate guanylyltransferase, gene fbiD (BQ2027_MB3007), UniProt Q7TXH8, EC 2.7.7.105
  phosphoenolpyruvate + GTP + H(+) = enolpyruvoyl-2-diphospho-5'-guanosine + diphosphate [RHEA:30519]
  Function: Guanylyltransferase that catalyzes the activation of phosphoenolpyruvate (PEP) as enolpyruvoyl-2-diphospho-5'-guanosine, via the condensation of PEP with GTP. It is involved in the biosynthesis of coenzyme F420, a hydride carrier cofactor.
  Evidence for the pathway: by sequence model

Pathway: coenzyme F420 biosynthesis (cofactor biosynthesis) in Mycobacterium bovis (strain ATCC BAA-935 / AF2122/97).
